phomopsene synthease
KEGG ortholog K27608
Symbol: PS
EC: 4.2.3.222

[Functional classification]
KEGG Orthology (KO) > Not Included in Pathway or Brite > Unclassified: metabolism > Enzymes with EC numbers
Enzymes > 4. Lyases > 4.2  Carbon-oxygen lyases > 4.2.3  Acting on phosphates > 4.2.3.222  phomopsene synthase

[Cross-references]
COG: COG0142

[References]
Toyomasu T et al. Biosynthetic gene-based secondary metabolite screening: a new diterpene, methyl phomopsenonate, from the fungus Phomopsis amygdali. J Org Chem 74:1541-8 (2009) PMID:19161275
